Ortholog: alpha-tubulin N-acetyltransferase 1
KEGG ortholog K19573
Symbol: ATAT1, MEC17
EC: 2.3.1.108

Functional classification:
  KEGG Orthology (KO) > Brite Hierarchies > Protein families: genetic information processing > Chromosome and associated proteins
  Enzymes > 2. Transferases > 2.3  Acyltransferases > 2.3.1  Transferring groups other than aminoacyl groups > 2.3.1.108  alpha-tubulin N-acetyltransferase
  Chromosome and associated proteins > Eukaryotic type > Centrosome formation proteins > Microtubules and associated factors > Microtubule-associated proteins

Genes in model organisms:
  Homo sapiens (human): ATAT1
  Mus musculus (house mouse): Atat1
  Drosophila melanogaster (fruit fly): lky, Atat
  Caenorhabditis elegans (nematode): mec-17, atat-2
  Rattus norvegicus (rat): Atat1
  Danio rerio (zebrafish): atat1

Cross-references:
  GO: 0019799

References:
  Akella JS et al. MEC-17 is an alpha-tubulin acetyltransferase. Nature 467:218-22 (2010) doi:10.1038/nature09324
  Shida T et al. The major alpha-tubulin K40 acetyltransferase alphaTAT1 promotes rapid ciliogenesis and efficient mechanosensation. Proc Natl Acad Sci U S A 107:21517-22 (2010) doi:10.1073/pnas.1013728107
